Organism: Pseudomonas aeruginosa PAO1
Location: Unknown
General function: carbon utilization, cellular catabolic process, cellular aromatic compound metabolic process
Specific function: ferrous iron binding, oxidoreductase activity

Gene Ontology:
Function: ferrous iron binding; oxidoreductase activity
Process: carbon utilization; cellular catabolic process; cellular aromatic compound metabolic process

Protein: homoprotocatechuate 2,3-dioxygenase 3,4-dihydroxyphenylacetate 2,3-dioxygenase (HPC dioxygenase) (hpcB, PA4124); also called hpaD